Automatic matches of the figure's words to Homo sapiens gene names (unchecked): RAB27A, GMIP, RHOA

Caption: The small GTPase Rab27a recruits the effector JFC1 to secretory organelles. JFC1 interacts with the RhoA-GAP GMIP through its C2B domain [], but whether this interaction is sufficient to recruit GMIP to secretory organelles is still obscure. RhoA localizes at azurophilic granules, and GMIP down-regulation induces RhoA activation and increases actin polymerization []. Down-regulation of GMIP or JFC1 increases granule entrapment in cortical actin and decreases exocytosis, while inhibition of the RhoA-downstream signaling pathway has the opposite effect []. In the absence of Rab27, JFC1, or GMIP, secretion is impaired.
Paper: Regulation of vesicular trafficking and leukocyte function by Rab27 GTPases and their effectors. Sergio Daniel Catz. J Leukoc Biol. 2013 Oct;94(4):613-622. PMC3774847, F1
Pathway figure: Schematic model of GMIP and Slp1/JFC1 regulation of vesicular dynamics and exocytosis in neutrophils
